Caption: Under low O2 concentrations, the phosphorylated ArcA after sensing of low O2 signal by ArcB can indirectly activate loiA gene transcription, LoiA can then activate SPI-1 T3SS through directly activating HilD, thus promoting epithelial cell invasion.
Paper: Signal transduction pathway mediated by the novel regulator LoiA for low oxygen tension induced Salmonella Typhimurium invasion. Lingyan Jiang, et al. PLoS Pathog. 2017 Jun;13(6):e1006429. PMC5476282, F8
Pathway figure: Signal transduction pathway mediated by the novel regulator LoiA for low oxygen tension induced Salmonella Typhimurium invasion
